# PDX1 (pancreatic and duodenal homeobox 1)

Organism: Homo sapiens
Source: CollecTRI2
Regulator class: DNA-binding transcription factor
Content: signed links from curated resources and from text mining of abstracts (ExTRI2); counts in brackets are statements of an increase or a decrease

Activated targets (107):
- ABCC8 (ATP binding cassette subfamily C member 8): GEREDB; PMID 20418895
- ADA (adenosine deaminase): TFactS, DoRothEA_A (2 up, 0 down); PMID 15677472
- AFP (alpha fetoprotein): ExTRI2, GEREDB (2 up, 0 down); PMID 17705277, 37680467
- AKR1B10 (aldo-keto reductase family 1 member B10): ExTRI2; PMID 23689354
- ALDH1B1 (aldehyde dehydrogenase 1 family member B1): ExTRI2; PMID 23142317
- ALDOB (aldolase, fructose-bisphosphate B): ExTRI2; PMID 11904435
- ALPI (alkaline phosphatase, intestinal): ExTRI2; PMID 19808654
- APLP2 (amyloid beta precursor like protein 2): ExTRI2; PMID 33810510
- ARX (aristaless related homeobox): ExTRI2; PMID 24487024
- ATF5 (activating transcription factor 5): ExTRI2; PMID 28115692
- ATP2A2 (ATPase sarcoplasmic/endoplasmic reticulum Ca2+ transporting 2): ExTRI2 (2 up, 0 down); PMID 25271154
- BCL2 (BCL2 apoptosis regulator): ExTRI2; PMID 12697734
- BCL2L1 (BCL2 like 1): ExTRI2; PMID 12697734
- BIRC5 (baculoviral IAP repeat containing 5): ExTRI2; PMID 19644667
- CAMP (cathelicidin antimicrobial peptide): ExTRI2 (2 up, 0 down); PMID 18544709
- CCNA2 (cyclin A2): ExTRI2, GEREDB (2 up, 0 down); PMID 18544709
- CDH1 (cadherin 1): ExTRI2 (2 up, 0 down); PMID 26980795, 26657766
- CDK2 (cyclin dependent kinase 2): ExTRI2; PMID 18665085
- CELA1 (chymotrypsin like elastase 1): ExTRI2, TFactS (2 up, 0 down); PMID 11279116, 9710595
- CES1 (carboxylesterase 1): ExTRI2; PMID 30930126
- CHAC1 (ChaC glutathione specific gamma-glutamylcyclotransferase 1): ExTRI2; PMID 30174228
- CLEC16A (C-type lectin domain containing 16A): ExTRI2 (2 up, 0 down); PMID 26085571
- CLU (clusterin): ExTRI2, GEREDB (2 up, 0 down); PMID 17512083
- CREB1 (cAMP responsive element binding protein 1): ExTRI2; PMID 22819546
- ERO1B (endoplasmic reticulum oxidoreductase 1 beta): ExTRI2; PMID 21540283
- FAM3B (FAM3 metabolism regulating signaling molecule B): ExTRI2 (2 up, 0 down); PMID 18708173
- FFAR1 (free fatty acid receptor 1): ExTRI2, GEREDB (9 up, 1 down); PMID 18519800, 30333365, 22308370
- FGD6 (FYVE, RhoGEF and PH domain containing 6): ExTRI2; PMID 35082383
- FGFR1 (fibroblast growth factor receptor 1): ExTRI2, GEREDB; PMID 11130726, 15756539
- FHL2 (four and a half LIM domains 2): ExTRI2; PMID 35802167
- FOXA2 (forkhead box A2): ExTRI2, TFactS (4 up, 1 down); PMID 19487809, 10652343, 15528203, 33239104, 12869553, 23031216
- G6PC2 (glucose-6-phosphatase catalytic subunit 2): ExTRI2, Pavlidis2021; PMID 18753309, 15180990
- GAD1 (glutamate decarboxylase 1): ExTRI2 (2 up, 0 down); PMID 12150938
- GAD2 (glutamate decarboxylase 2): ExTRI2; PMID 12150938
- GAST (gastrin): ExTRI2; PMID 9025070
- GCG (glucagon): ExTRI2, GEREDB, NTNU Curated (18 up, 17 down); PMID 19245309, 17263687, 21824254, 12783165, 15367896, 16123346, 9637677, 11825903 and 18 more
- GCK (glucokinase): ExTRI2, HTRI, TRRUST, TFactS, SIGNOR, DoRothEA_A (30 up, 1 down); PMID 8866550, 11117522, 8922372, 18360684, 21986529, 17938503, 18338074, 19576699 and 21 more
- GIP (gastric inhibitory polypeptide): ExTRI2 (13 up, 0 down); PMID 15486225, 29723041, 18593849, 23027401, 18343025
- GK (glycerol kinase): ExTRI2; PMID 17226789
- GLP1R (glucagon like peptide 1 receptor): ExTRI2, GEREDB (6 up, 1 down); PMID 15289647, 15756539, 20589757, 26471305, 26854076, 28493611
- GPT2 (glutamic--pyruvic transaminase 2): ExTRI2; PMID 30174228
- HBEGF (heparin binding EGF like growth factor): ExTRI2, NTNU Curated (3 up, 0 down); PMID 9360990
- HEY1 (hes related family bHLH transcription factor with YRPW motif 1): ExTRI2; PMID 22056382
- HIF1A (hypoxia inducible factor 1 subunit alpha): ExTRI2; PMID 23747014
- HSP90B1 (heat shock protein 90 beta family member 1): ExTRI2; PMID 29272356
- IAPP (islet amyloid polypeptide): ExTRI2, TFactS, NTNU Curated (17 up, 0 down); PMID 21251764, 8954967, 11117522, 8573083, 10748090, 9637677, 12426319, 15028942 and 13 more
- IFNG (interferon gamma): ExTRI2; PMID 11075995
- INPP5D (inositol polyphosphate-5-phosphatase D): ExTRI2; PMID 29309817
- INS (insulin): ExTRI2, TRRUST, TFactS, SIGNOR, NTNU Curated, Pavlidis2021, DoRothEA_A (194 up, 8 down); PMID 7568086, 10426567, 10567373, 10585868, 20886630, 11428722, 11309388, 17312465 and 181 more
- IRF9 (interferon regulatory factor 9): ExTRI2; PMID 15047618
- ISL1 (ISL LIM homeobox 1): ExTRI2; PMID 23562832
- KCNJ11 (potassium inwardly rectifying channel subfamily J member 11): ExTRI2, GEREDB (4 up, 0 down); PMID 15047618, 15528203
- KLK10 (kallikrein related peptidase 10): ExTRI2; PMID 29621546
- KRAS (KRas proto-oncogene, GTPase): ExTRI2; PMID 23719586
- KRT6B (keratin 6B): ExTRI2; PMID 15047618
- LGALS4 (galectin 4): ExTRI2 (2 up, 0 down); PMID 15885879
- LILRB1 (leukocyte immunoglobulin like receptor B1): ExTRI2; PMID 24925797
- LOX (lysyl oxidase): ExTRI2; PMID 26077591
- MAFA (MAF bZIP transcription factor A): ExTRI2, GEREDB (10 up, 0 down); PMID 16461554, 15664999, 16847327, 31960055, 21190012, 16435884, 19095744, 37341148 and 4 more
- MAFB (MAF bZIP transcription factor B): ExTRI2; PMID 19095744, 32764399
- MAPK8IP1 (mitogen-activated protein kinase 8 interacting protein 1): ExTRI2; PMID 36837926
- MEG3 (maternally expressed 3): ExTRI2; PMID 30930126
- MNX1 (motor neuron and pancreas homeobox 1): ExTRI2; PMID 30930126
- MYCN (MYCN proto-oncogene, bHLH transcription factor): ExTRI2; PMID 17222338
- NEUROD1 (neuronal differentiation 1): ExTRI2, GEREDB (6 up, 0 down); PMID 19245309, 21190012, 21506889, 28632450, 23562832, 23031216, 21857924, 12704384
- NEUROG3 (neurogenin 3): ExTRI2, GEREDB (11 up, 0 down); PMID 15047618, 19487809, 26082830, 27292642, 23153982, 26345820, 22820919, 24925797 and 4 more
- NKX2-2 (NK2 homeobox 2): ExTRI2 (5 up, 0 down); PMID 26082830, 23900717, 23562832, 19095744, 23031216
- NKX6-1 (NK6 homeobox 1): ExTRI2, SIGNOR, GEREDB (14 up, 1 down); PMID 11309388, 16297379, 31960055, 28632450, 23031216, 9603782, 30359326, 12145164 and 6 more
- NKX6-2 (NK6 homeobox 2): ExTRI2; PMID 16297379
- NNAT (neuronatin): ExTRI2; PMID 30930126
- NR5A2 (nuclear receptor subfamily 5 group A member 2): ExTRI2 (2 up, 0 down); PMID 12972592
- NSUN2 (NOP2/Sun RNA methyltransferase 2): ExTRI2; PMID 35501460
- ONECUT1 (one cut homeobox 1): ExTRI2 (2 up, 0 down); PMID 15047618, 10851133
- OVOL2 (ovo like zinc finger 2): ExTRI2 (2 up, 0 down); PMID 33989778
- PAX4 (paired box 4): ExTRI2; PMID 11825903, 12426319, 22563503
- PAX6 (paired box 6): ExTRI2, GEREDB (6 up, 0 down); PMID 12783165, 15047618, 15110714, 26345820, 23147868, 10579983
- PCSK1 (proprotein convertase subtilisin/kexin type 1): ExTRI2, GEREDB (3 up, 0 down); PMID 10802714, 31765698
- PCSK9 (proprotein convertase subtilisin/kexin type 9): ExTRI2; PMID 35981632
- PDX1 (pancreatic and duodenal homeobox 1): HTRI, TFactS; PMID 11590182
- PLAG1 (PLAG1 zinc finger): ExTRI2; PMID 21294959
- PPY (pancreatic polypeptide): ExTRI2; PMID 14550306
- PTPN1 (protein tyrosine phosphatase non-receptor type 1): ExTRI2; PMID 32180815
- REG1B (regenerating family member 1 beta): ExTRI2; PMID 18192873
- RIPK1 (receptor interacting serine/threonine kinase 1): ExTRI2; PMID 17007882
- RNF41 (ring finger protein 41): ExTRI2; PMID 26085571
- SEMA3D (semaphorin 3D): ExTRI2; PMID 37961340
- SETD7 (SET domain containing 7, histone lysine methyltransferase): ExTRI2, GEREDB (2 up, 0 down); PMID 21099283, 18984737
- SIRT1 (sirtuin 1): ExTRI2; PMID 28493611
- SIRT5 (sirtuin 5): ExTRI2; PMID 30116390
- SLC2A2 (solute carrier family 2 member 2): ExTRI2, TFactS, SIGNOR, NTNU Curated (21 up, 0 down); PMID 11309388, 23153982, 19651901, 8923459, 17938503, 17627512, 18338074, 16166097 and 20 more
- SLC30A8 (solute carrier family 30 member 8): ExTRI2; PMID 20942803
- SLC32A1 (solute carrier family 32 member 1): ExTRI2; PMID 20824628
- SLC7A1 (solute carrier family 7 member 1): ExTRI2; PMID 30174228
- SOX3 (SRY-box transcription factor 3): GOA
- SREBF1 (sterol regulatory element binding transcription factor 1): ExTRI2, NTNU Curated (2 up, 0 down); PMID 14748724
- SST (somatostatin): ExTRI2 (28 up, 0 down); PMID 10094480, 10751390, 7907546, 8770920, 7505393, 10847584, 15367896, 9933599 and 15 more
- SSTR1 (somatostatin receptor 1): ExTRI2, GEREDB (2 up, 0 down); PMID 9558732
- ST18 (ST18 C2H2C-type zinc finger transcription factor): Pavlidis2021; PMID 23236509
- SYT1 (synaptotagmin 1): ExTRI2, GEREDB (3 up, 0 down); PMID 15144884
- TFAM (transcription factor A, mitochondrial): ExTRI2, GEREDB (2 up, 0 down); PMID 19656489, 15151993
- TGS1 (trimethylguanosine synthase 1): ExTRI2; PMID 37175791
- TNF (tumor necrosis factor): ExTRI2; PMID 32506441
- TRIM33 (tripartite motif containing 33): ExTRI2 (2 up, 1 down); PMID 19629168, 22469842
- TRIM69 (tripartite motif containing 69): ExTRI2; PMID 36741265
- TRPC3 (transient receptor potential cation channel subfamily C member 3): ExTRI2; PMID 23938296
- TRPC6 (transient receptor potential cation channel subfamily C member 6): ExTRI2; PMID 23938296
- USP1 (ubiquitin specific peptidase 1): ExTRI2; PMID 35663242

Repressed targets (43):
- AKT1 (AKT serine/threonine kinase 1): ExTRI2; PMID 35183219
- ALB (albumin): ExTRI2 (0 up, 2 down); PMID 37680467, 26279745, 11825903, 35907592
- ATP6AP2 (ATPase H+ transporting accessory protein 2): ExTRI2; PMID 28874965
- BAX (BCL2 associated X, apoptosis regulator): ExTRI2; PMID 27137932
- BBC3 (BCL2 binding component 3): ExTRI2 (0 up, 2 down); PMID 24658302
- BCL2L11 (BCL2 like 11): ExTRI2 (0 up, 2 down); PMID 24658302
- BNIP3L (BCL2 interacting protein 3 like): ExTRI2; PMID 20978346
- CDKN1B (cyclin dependent kinase inhibitor 1B): ExTRI2; PMID 19576197
- CEBPB (CCAAT enhancer binding protein beta): ExTRI2, GEREDB (0 up, 3 down); PMID 17705277
- CORO1A (coronin 1A): ExTRI2; PMID 19576197
- CTNNB1 (catenin beta 1): ExTRI2, GEREDB (1 up, 2 down); PMID 17317781, 16169491
- DCTN6 (dynactin subunit 6): ExTRI2; PMID 18665085
- ETS2 (ETS proto-oncogene 2, transcription factor): ExTRI2; PMID 27659014
- FABP1 (fatty acid binding protein 1): ExTRI2, NTNU Curated (0 up, 4 down); PMID 22640736
- GLIS3 (GLIS family zinc finger 3): ExTRI2; PMID 31340201
- HES1 (hes family bHLH transcription factor 1): ExTRI2 (1 up, 1 down); PMID 26279302, 22056382
- HK2 (hexokinase 2): ExTRI2; PMID 18971862
- HNF1A (HNF1 homeobox A): ExTRI2 (1 up, 4 down); PMID 26279745, 12869553
- HNF4A (hepatocyte nuclear factor 4 alpha): ExTRI2 (2 up, 1 down); PMID 26279745, 11590126, 17317781
- IGF1 (insulin like growth factor 1): ExTRI2 (3 up, 1 down); PMID 20621380, 16449294
- IGF2BP2 (insulin like growth factor 2 mRNA binding protein 2): ExTRI2; PMID 31089713
- KRT19 (keratin 19): ExTRI2, NTNU Curated (0 up, 8 down); PMID 17056599, 20808819
- LCT (lactase): ExTRI2 (0 up, 5 down); PMID 15107297, 22640736, 16081762
- MEIS1 (Meis homeobox 1): ExTRI2; PMID 20808819, 29396371
- MEN1 (menin 1): ExTRI2 (1 up, 1 down); PMID 16435884, 19208834
- MMP7 (matrix metallopeptidase 7): ExTRI2; PMID 19808654
- MYC (MYC proto-oncogene, bHLH transcription factor): ExTRI2, GEREDB (0 up, 2 down); PMID 17317781
- PAF1 (PAF1 component of Paf1/RNA polymerase II complex): ExTRI2; PMID 29864419
- PAK4 (p21 (RAC1) activated kinase 4): ExTRI2 (1 up, 1 down); PMID 28765528
- PRKAR1A (protein kinase cAMP-dependent type I regulatory subunit alpha): ExTRI2; PMID 27803029
- REG3A (regenerating family member 3 alpha): ExTRI2, NTNU Curated (1 up, 5 down); PMID 18192873, 16522740, 19770784, 17054456
- SERPINA1 (serpin family A member 1): ExTRI2 (0 up, 2 down); PMID 26279745
- SHH (sonic hedgehog signaling molecule): ExTRI2; PMID 9789036
- SI (sucrase-isomaltase): ExTRI2, GEREDB, NTNU Curated (0 up, 3 down); PMID 9679043
- SOX9 (SRY-box transcription factor 9): ExTRI2 (2 up, 2 down); PMID 32348926, 30010625, 29864419, 17267606, 36180487
- STAT5A (signal transducer and activator of transcription 5A): ExTRI2; PMID 17599554
- TBX15 (T-box transcription factor 15): ExTRI2, NTNU Curated (0 up, 3 down); PMID 20962579
- TIMP1 (TIMP metallopeptidase inhibitor 1): ExTRI2; PMID 23555182
- TP53 (tumor protein p53): ExTRI2; PMID 22961564
- TSC2 (TSC complex subunit 2): ExTRI2; PMID 32591410
- UBAP2 (ubiquitin associated protein 2): ExTRI2; PMID 37865160
- VEGFA (vascular endothelial growth factor A): ExTRI2, GEREDB (3 up, 1 down); PMID 19696098, 20621380
- ZEB2 (zinc finger E-box binding homeobox 2): ExTRI2 (1 up, 1 down); PMID 33989778

Targets with no sign in the literature, given a positive sign by the database's default rules (33):
- NRIP1 (nuclear receptor interacting protein 1): ExTRI2; PMID 28672957
- GDF15 (growth differentiation factor 15): ExTRI2; PMID 36740767
- HK1 (hexokinase 1): ExTRI2; PMID 18971862
- DLL1 (delta like canonical Notch ligand 1): ExTRI2; PMID 29396371
- CPE (carboxypeptidase E): NTNU Curated; PMID 24843127
- PTF1A (pancreas associated transcription factor 1a): ExTRI2; PMID 21099298
- CSN1S1 (casein alpha s1): ExTRI2; PMID 24142689
- AGXT (alanine--glyoxylate aminotransferase): ExTRI2; PMID 11003654
- IRS2 (insulin receptor substrate 2): ExTRI2; PMID 37111724
- HNF1B (HNF1 homeobox B): ExTRI2; PMID 19487809, 29396371
- MIR375 (microRNA 375): ExTRI2; PMID 17761679
- RFX6 (regulatory factor X6): ExTRI2; PMID 29396371
- INHBB (inhibin subunit beta B): ExTRI2; PMID 27620967
- EEF1A2 (eukaryotic translation elongation factor 1 alpha 2): ExTRI2; PMID 36527342
- SPHK1 (sphingosine kinase 1): ExTRI2; PMID 34722835
- KCNH2 (potassium voltage-gated channel subfamily H member 2): ExTRI2; PMID 25719829
- TCF7L2 (transcription factor 7 like 2): ExTRI2; PMID 29396371
- PODXL (podocalyxin like): ExTRI2; PMID 17408383
- HOXA4 (homeobox A4): ExTRI2; PMID 9679043
- EGFR (epidermal growth factor receptor): ExTRI2; PMID 24839931
- NPFF (neuropeptide FF-amide peptide precursor): ExTRI2, GEREDB; PMID 16515822
- CSTB (cystatin B): ExTRI2; PMID 36495123
- IL10 (interleukin 10): TFactS
- FCGRT (Fc gamma receptor and transporter): ExTRI2; PMID 35907592
- S100G (S100 calcium binding protein G): ExTRI2; PMID 10417310, 15217781
- TSHZ1 (teashirt zinc finger homeobox 1): ExTRI2; PMID 25918232
- SEMA5A (semaphorin 5A): ExTRI2; PMID 29464045
- RIPPLY3 (ripply transcriptional repressor 3): ExTRI2; PMID 25053427
- MUC13 (mucin 13, cell surface associated): ExTRI2; PMID 19808654
- RFX3 (regulatory factor X3): ExTRI2; PMID 29396371
- GFAP (glial fibrillary acidic protein): ExTRI2; PMID 10433248
- PPARG (peroxisome proliferator activated receptor gamma): ExTRI2; PMID 37111724
- ATF4 (activating transcription factor 4): ExTRI2; PMID 28115692
